00500 - Starch and sucrose metabolism in Parageobacillus thermoglucosidasius
Subsystem of Parageobacillus thermoglucosidasius NCIMB 11955 genome-scale model (BioModels BIOMD0000001084), a genome-scale metabolic model of Parageobacillus thermoglucosidasius. It holds 24 reactions and 57 genes.

1. UTP:alpha-D-glucose-1-phosphate uridylyltransferase (GALUi), EC 2.7.7.9, 2.7.7.64
   UTP + D-Glucose -> Pyrophosphate + UDP-glucose + H+  (cytosol)
   Genes: RTMO02542 or RTMO02543 or RTMO00242 or RTMO02540 or RTMO02020

2. alpha,alpha-Trehalose-6-phosphate phosphoglucohydrolase (TRE6PGH), EC 3.2.1.93, 3.2.1.122
   H2O + Trehalose 6-phosphate -> D-Glucose + Glucose 6-phosphate  (cytosol)
   Genes: RTMO02508 or RTMO00507

3. D-glucose-6-phosphate aldose-ketose-isomerase (PGI), EC 5.3.1.9
   D-Fructose 6-phosphate <-> Glucose 6-phosphate  (cytosol)
   Genes: RTMO03139 or RTMO02767

4. 6-phospho-beta-D-glucosyl-(1->4)-D-glucose 6-phosphoglucohydrolase (CELLPGH), EC 3.2.1.86
   H2O + 6-Phospho-beta-D-glucosyl-(1,4)-D-glucose <-> D-Glucose + Glucose 6-phosphate  (cytosol)
   Genes: RTMO03636 or RTMO02650

5. alpha-D-glucose 1,6-phosphomutase (PGMT), EC 5.4.2.2, 5.4.2.8, 5.4.2.5
   D-Glucose <-> Glucose 6-phosphate  (cytosol)
   Genes: RTMO05282 or RTMO02036

6. ATP:alpha-D-glucose-1-phosphate adenylyltransferase (GLGC), EC 2.7.7.27
   ATP + D-Glucose -> Pyrophosphate + ADP-glucose  (cytosol)
   Genes: RTMO03215 or RTMO03214

7. Starch synthase (ADPGlc) (GLCS1), EC 2.4.1.21
   H2O + 2 ADP-glucose -> Starch + 2 H+ + 2 ADP  (cytosol)
   Genes: RTMO06163

8. 1,4-alpha-D-Glucan glucanohydrolase (STARCHHY2), EC 3.2.1.1
   Starch -> Dextrin  (cytosol)
   Genes: RTMO02765

9. Dextrin 6-alpha-D-glucanohydrolase (DEXHY), EC 3.2.1.3, 3.2.1.10
   H2O + Dextrin -> 2 D-Glucose  (cytosol)
   Genes: RTMO00934 or RTMO05280

10. Isomaltose 6-alpha-D-glucanohydrolase (ISOMALHY), EC 3.2.1.10
   H2O + Isomaltose -> 2 D-Glucose  (cytosol)
   Genes: RTMO05280 or RTMO00934

11. 1,4-alpha-D-Glucan:1,4-alpha-D-glucan 6-alpha-D-(1,4-alpha-D-glucano)-transferase (AMYTRANS), EC 2.4.1.18
   H2O + Amylose -> 2 Starch  (cytosol)
   Genes: RTMO03213

12. Deamino-NAD+ nucleotidohydrolase (DNADDP), EC 3.6.1.9, 3.6.1.22
   H2O + Deamino-NAD+ -> AMP + Nicotinate ribonucleotide + H+  (cytosol)
   Genes: RTMO03749

13. Sucrose 6-phosphate fructohydrolase (FFSD), EC 3.2.1.26
   Sucrose 6-phosphate + H2O + H+ -> D-Fructose + Glucose 6-phosphate  (cytosol)
   Genes: RTMO02808

14. ATP:D-fructose 6-phosphotransferase (HEX7), EC 2.7.1.1, 2.7.1.4
   D-Fructose + ATP -> D-Fructose 6-phosphate + ADP  (cytosol)
   Genes: RTMO02454

15. Raffinose fructohydrolase (M_6DGHY), EC 3.2.1.26
   melibiose + D-Fructose -> Raffinose + H2O  (cytosol)
   Genes: RTMO02808

16. protein-N(pi)-phosphohistidine:maltose 6-phosphotransferase (MALTPT), EC 2.7.1.69
   Maltose (malt_c) + Protein N(pi)-phospho-L-histidine -> Maltose (malt6p_c) + prohis  (cytosol)
   Genes: RTMO01418 or RTMO01653 or RTMO00973 or RTMO01633 or RTMO02654 or RTMO02850 or RTMO03199 or RTMO01763 or RTMO02849 or RTMO01651 or RTMO02649 or RTMO01416 or RTMO01785 or RTMO02653 or RTMO00511 or RTMO00292 or RTMO01652 or RTMO00881 or RTMO03198 or RTMO01492 or RTMO00506 or RTMO02812 or RTMO01417 or RTMO02809 or RTMO01493 or RTMO01761 or RTMO01762 or RTMO01415 or RTMO03200 or RTMO01045

17. Maltose-6-phosphate 6-phosphoglucohydrolase (MALTPGH), EC 3.2.1.122
   H2O + Maltose (malt6p_c) -> D-Glucose + Glucose 6-phosphate  (cytosol)
   Genes: RTMO00507

18. Arbutin 6-phosphate glucohydrolase (AB6PGH), EC 3.2.1.86
   H2O + Arbutin 6-phosphate + H+ -> p-Benzenediol + Glucose 6-phosphate  (cytosol)
   Genes: RTMO03636 or RTMO02650

19. Salicin 6-phosphate glucohydrolase (SALCN6PH), EC 3.2.1.86
   H2O + Salicin 6-phosphate -> Salicyl + Glucose 6-phosphate  (cytosol)
   Genes: RTMO03636 or RTMO02650

20. 1,4-beta-D-Glucan glucohydrolase (BGLUCH), EC 3.2.1.21
   cellulose + 2 C00001 -> 2 C00029  (extracellular space)
   Genes: RTMO01764

21. sucrose glucohydrolase (SUCHY), EC 3.2.1.20, 3.2.1.10, 3.2.1.48
   H2O + Sucrose -> D-Fructose + D-Glucose  (cytosol)
   Genes: RTMO04728

22. cellobiose glucohydrolase (CELLBHY), EC 3.2.1.21
   Cellobiose + H2O -> 2 D-Glucose  (cytosol)
   Genes: RTMO01764

23. Stachyose fructohydrolase (STACHY), EC 3.2.1.26
   Stachyose + H2O -> manninotriose + D-Fructose  (cytosol)
   Genes: RTMO02808

24. 1,4-(1,3 (CELLOHYDRO), EC 3.2.1.4, 3.2.1.91
   cellulose + C00001 -> Cellobiose  (extracellular space)
   Genes: RTMO05004 or RTMO05028

Genes: RTMO02542, RTMO02543, RTMO00242, RTMO02540, RTMO02020, RTMO03139, RTMO02767, RTMO02508, RTMO00507, RTMO03636, RTMO02650, RTMO02454, RTMO03215, RTMO03214, RTMO05280, RTMO00934, RTMO02765, RTMO03213, RTMO03749, RTMO02808, RTMO01418, RTMO01653, RTMO00973, RTMO01633, RTMO02654, RTMO02850, RTMO03199, RTMO01763, RTMO02849, RTMO01651, RTMO02649, RTMO01416, RTMO01785, RTMO02653, RTMO00511, RTMO00292, RTMO01652, RTMO00881, RTMO03198, RTMO01492, RTMO00506, RTMO02812, RTMO01417, RTMO02809, RTMO01493, RTMO01761, RTMO01762, RTMO01415, RTMO03200, RTMO01045, RTMO01764, RTMO04728, RTMO05004, RTMO05028, RTMO05282, RTMO02036, RTMO06163